TMTC1 (Homo sapiens): relations recorded in Comparative Toxicogenomics Database
This database curates links between chemicals and genes. Its gene-to-gene pairs are inferred by rule, often only because both genes are linked to the same chemical, so the cited papers may not show a direct effect.

TMTC1 has its expression controlled by INS [PMID 28628672]; NOG [PMID 27188386].
TMTC1 is affected by (-)-epigallocatechin 3-gallate [PMID 22079256]; 17beta-estradiol [PMID 20660070, 23019147]; 3-isobutyl-1-methyl-7H-xanthine [PMID 28628672]; 4,4'-sulfonyldiphenol [PMID 31601247]; Aflatoxin B2 alpha [PMID 30157460]; Arsenic [PMID 32525701]; Arsenic Trioxide [PMID 26705709]; CGP 52608 [PMID 28238834]; Lactic Acid [PMID 30851411]; N-methyl-4-phenylpyridinium [PMID 24810058]; aflatoxin B1 [PMID 20106945, 21641981, 22100608]; aldehyde [PMID 25014914]; all-trans-retinoic acid [PMID 21934132, 23724009]; arsenite(3-) [PMID 23974009]; benzo[a]pyrene [PMID 20064835, 27901495, 30157460]; benzo[a]pyrene diol epoxide I [PMID 20018196]; bisphenol A [PMID 28628672, 29275510, 30951980]; butanal [PMID 26079696]; cyclosporin A [PMID 20106945, 27989131]; dexamethasone [PMID 25047013, 28628672]; dorsomorphin [PMID 27188386]; doxorubicin [PMID 25529476, 29803840]; entinostat [PMID 26272509, 27188386]; ethyl methanesulfonate [PMID 23649840]; formaldehyde [PMID 23649840].
TMTC1 is affected by fulvestrant [PMID 31601247]; genistein [PMID 23019147]; indometacin [PMID 16984733, 28628672]; leflunomide [PMID 28988120]; methyl methanesulfonate [PMID 23649840, 26011545]; methylmercury chloride [PMID 28001369]; nickel atom [PMID 25583101]; pentanal [PMID 26079696]; perfluorooctanoic acid [PMID 36326898]; potassium chromate [PMID 22079256]; progesterone [PMID 20660070]; propanal [PMID 26079696]; temozolomide [PMID 31758290]; trichostatin A [PMID 24935251, 26272509, 27188386]; valproic acid [PMID 19101580, 23179753, 24383497, 24935251, 25979313, 26272509 and 3 more].
TMTC1 is in a complex with RORA.